Positive regulation of autophagy via inhibition of MTOR by DEPTOR (Human)
GO-CAM causal activity model. Organism: Homo sapiens.

Activities in causal order:
1. protein serine/threonine kinase inhibitor activity, enabled by DEPTOR [PMID 22017875, PMID 22017876]
   input: MTOR [PMID 22017875]
   occurs in: lysosomal membrane [PMID 25936805]
   part of: positive regulation of autophagy (part of negative regulation of TORC1 signaling) [PMID 22017875, PMID 22017876]
   directly negatively regulates (-) step 2 (MTOR protein serine/threonine kinase activity) [PMID 22017875, PMID 22017876]

2. protein serine/threonine kinase activity, enabled by MTOR [PMID 12087098, PMID 29750193]
   input: ULK1 [PMID 32561715]
   occurs in: lysosomal membrane [PMID 30956113]
   part of: TORC1 signaling (part of negative regulation of autophagy (part of cellular response to nutrient levels)) [PMID 12087098]
   directly negatively regulates (-) step 3 (ULK1 protein serine/threonine kinase activity) [PMID 12087098, PMID 29750193]

3. protein serine/threonine kinase activity, enabled by ULK1 [PMID 25891078]
   input: ATG14 [PMID 27046250]; AMBRA1 [PMID 20921139]; BECN1 [PMID 23685627]
   occurs in: omegasome membrane [PMID 22885598]
   part of: autophagosome assembly [PMID 28890335]

Gene products: AMBRA1, ATG14, BECN1, DEPTOR, MTOR, ULK1